MNXR183676: octanoyl-[GcvH]:protein N-octanoyltransferase

Reaction: BCCP-monomers + a [glycine-cleavage complex H protein] N6-octanoyl-L-lysine = H(+) + a [lipoyl-carrier protein] N6-octanoyl-L-lysine + [glycine cleavage system lipoyl-carrier protein]-L-lysine
Mass and charge balanced.
Compounds:
- BCCP-monomers (MNXM16230; seedM:cpd22422), C6H14N2O*2, charge 2, SMILES [*][NH2+][C@@H](CCCC[NH3+])C([*])=O
- a [glycine-cleavage complex H protein] N6-octanoyl-L-lysine (MNXM97429; metacycM:Octanoylated-Gcv-H), C14H26N2O2*2, charge 0, SMILES [*]N[C@@H](CCCCNC(=O)CCCCCCC)C([*])=O
- H(+) (MNXM1; mnx:PROTON), H, charge 1, SMILES [H+]
- a [lipoyl-carrier protein] N6-octanoyl-L-lysine (MNXM8958; metacycM:Octanoylated-domains), C14H26N2O2*2, charge 0, SMILES [*]N[C@@H](CCCCNC(=O)CCCCCCC)C([*])=O
- [glycine cleavage system lipoyl-carrier protein]-L-lysine (MNXM97327; metacycM:Gcv-H), C6H13N2O*2, charge 1, SMILES [*]N[C@@H](CCCC[NH3+])C([*])=O
EC numbers: 2.3.1.204 (octanoyl-[GcvH]:protein N-octanoyltransferase)

The same reaction in each source database:
- ModelSEED rxn40803: BCCP-monomers + Octanoylated-Gcv-H = Gcv-H + Octanoylated-domains
